Relations of Homo sapiens PNRC1 in Comparative Toxicogenomics Database, through Pathway Commons
Pathway Commons computed the links between genes from records about chemicals. Many just mean that two genes share a chemical or a treatment in the cited papers.

PNRC1 has its expression controlled by PIK3CA [PMID 20453058]; PPARA [PMID 19710929]; PPARG [PMID 16197558].
PNRC1 has its state changed by ADIPOQ [PMID 19081562, 29389661, 32088792]; AKR1C3 [PMID 19010312, 20036328, 29389661, 32088792]; BMP15 [PMID 22366471, 29389661, 32088792]; BMP2 [PMID 23313114, 29389661, 32088792]; CGA [PMID 19501113, 20378682, 22451503, 29389661, 32088792]; CGB3 [PMID 8263139, 18191855, 19368227, 20130263, 22429990, 22461451 and 3 more]; CGB5 [PMID 8263139, 18191855, 19368227, 20130263, 22429990, 22461451 and 3 more]; CGB8 [PMID 8263139, 18191855, 19368227, 20130263, 22429990, 22461451 and 3 more]; COMT [PMID 15288375, 29389661, 32088792]; CYP19A1 [PMID 9435150, 16024248, 16030167, 16054388, 16569475, 21259292 and 5 more]; CYP1A1 [PMID 29389661, 31374317, 32088792]; CYP1A2 [PMID 12814970, 14638870]; CYP1B1 [PMID 14638870, 15479032]; CYP2C19 [PMID 9714305, 29389661, 32088792]; ESR1 [PMID 16061840, 29389661, 32088792]; ESRRA [PMID 20351196, 29389661, 32088792]; FGF8 [PMID 29389661, 32088792]; FGF9 [PMID 22798350, 29389661, 32088792]; FSHB [PMID 8263139, 17028438, 18535249, 19081562, 19501113, 22067323 and 13 more]; GDF9 [PMID 22366471, 29389661, 32088792]; HSD17B1 [PMID 16054388, 18855374, 29389661, 32088792]; HSD17B12 [PMID 16166196, 17280614, 17641292, 29389661, 32088792]; HSD17B2 [PMID 16054388, 29389661, 32088792]; HSD17B4 [PMID 16054388, 29389661, 32088792]; HSD17B7 [PMID 16054388, 29389661, 32088792].
PNRC1 has its state changed by IGF1 [PMID 17656051, 19081562, 21239528, 21315524, 22798350, 23152920 and 3 more]; IGF2 [PMID 24055520, 29389661, 32088792]; LHB [PMID 8263139, 19394185, 23433069, 29389661, 32088792]; NAMPT [PMID 23315983, 29389661, 32088792]; PRL [PMID 2943108, 12650681, 29389661, 32088792]; SLC22A6 [PMID 14638870, 21244849]; SLC22A8 [PMID 14638870, 21244849]; SULT1E1 [PMID 29389661, 32088792]; TGFB1 [PMID 18635743, 29389661, 32088792]; TNF [PMID 16030167, 29389661, 32088792].
PNRC1 is affected by 17beta-estradiol [PMID 22574217, 23019147, 29389661, 31614463, 32088792, 32145629 and 1 more]; 5-fluorouracil [PMID 16510598]; Arsenic Trioxide [PMID 20458559, 24356939]; CGP 52608 [PMID 28238834]; FR900359 [PMID 37730182]; Licochalcone B [PMID 33647349]; N(alpha)-methyl-L-tryptophan [PMID 31054353]; Resveratrol [PMID 19167446, 23557933]; aflatoxin B1 [PMID 21641981, 33354967]; all-trans-retinoic acid [PMID 16054129, 23724009]; bexarotene [PMID 17178900]; biochanin A [PMID 14638870]; bisphenol A [PMID 18180321, 25047013, 28751236, 31601247, 33296240, 36737804]; carbamazepine [PMID 25979313]; ciglitazone [PMID 16197558]; cisplatin [PMID 27594783]; cobalt dichloride [PMID 19376846, 24356939]; copper(II) sulfate [PMID 19549813]; coumestrol [PMID 19167446]; cyclosporin A [PMID 20106945, 25562108]; daidzein [PMID 14638870]; dieldrin [PMID 31068361]; diethylstilbestrol [PMID 32088792]; disodium selenite [PMID 18175754]; doxorubicin [PMID 29803840].
PNRC1 is affected by ethyl methanesulfonate [PMID 23649840]; fulvestrant [PMID 31601247]; genistein [PMID 14638870, 23019147]; hexachlorocyclohexane [PMID 24356939]; hydrogen peroxide [PMID 20044591]; irinotecan [PMID 18927307]; methyl methanesulfonate [PMID 23649840]; nickel dichloride [PMID 17312168]; niclosamide [PMID 36318118]; ochratoxin A [PMID 24356939]; pirinixic acid [PMID 19710929]; rotenone [PMID 28374803, 29955902]; silicon dioxide [PMID 25895662]; sirolimus [PMID 24356939]; sodium arsenite [PMID 19072884, 34032870]; urethane [PMID 28818685]; valproic acid [PMID 23179753, 25979313]; vorinostat [PMID 27188386].
PNRC1 is in a complex with AR; ESR1; ESRRA; ESRRB; ESRRG; RORA.